IBA57 (SGD:S000003883)
Organism: Saccharomyces cerevisiae S288C
Type: Gene Ontology causal activity model

Annotated activities:
- IBA57 has no recorded molecular function [GO_REF:0000015]
- IBA57 acts in protein maturation (input LYS4; input ACO1) [PMID 18086897]
- IBA57 acts in protein maturation (input RIP1) [PMID 29343425]
- IBA57 acts in protein maturation (input ACO1) [PMID 29343425]
Other statements:
- IBA57 (located in mitochondrial matrix) [PMID 18086897]
- IBA57 (located in mitochondrion) [PMID 14562095]